Scheme of predicted AJP001 signaling and the antibody production induced by the AJP001 conjugate peptide vaccine
AJP001, a novel helper T‐cell epitope, induces a humoral immune response with activation of innate immunity when included in a peptide vaccine. Akiko Tenma, et al. FASEB Bioadv. 2019 Dec;1(12):760-772. PMC6996369, Figure 6

Scheme of predicted AJP001 signaling and the antibody production induced by the AJP001 conjugate peptide vaccine. A. AJP001 activates TLR4 and TLR9 to activate the NF‐κB signaling pathway, which results in an increase in the expression of several inflammatory cytokines (ie, TNF‐α and IL‐6). AJP001 may induce cathepsin B release from lysosomes, leading to the activation of NLRP3 inflammasomes; however, the mechanism of cathepsin B release into the cytoplasm is unclear. Caspase‐1, a component of the NLRP3 inflammasome, is activated by cathepsin B and processes pro‐IL‐1β and pro‐IL‐18 into their mature forms, which are released from the cell. IL‐1β and IL‐18 production is dependent on cathepsin B and the NLRP3 inflammasome pathway because this production is inhibited by a cathepsin B inhibitor (Ca‐074‐Me) and caspase‐1 inhibitor (Z‐YVAD‐FMK). B. The AJP001 conjugate peptide vaccine stimulates helper T (Th) cells and induces epitope‐specific antibody production in B cells. The AJP001‐B‐cell epitope conjugate peptide vaccine is taken up by antigen‐presenting cells (APCs), such as dendritic cells and B cells. AJP001 or a peptide containing the AJP001 peptide sequence is presented on the cell surface in association with an MHC class II molecule. AJP001 elicits adjuvant effects and induces the production of cytokines and expression of costimulatory molecules such as CD86. Naïve CD4+T cells (Th) that have a TCR that binds to the AJP001‐MHC class II complex are activated with the costimulatory molecules induced by AJP001. Activated Th cells recognize B cells presenting AJP001 bound to MHC class II; subsequently, the B cells are activated and induced to produce antibody

Possible Homo sapiens genes, matched automatically to the figure's text: IL1B, TLR4, NLRP3, TH
